GSG1 (Homo sapiens): relations recorded in Comparative Toxicogenomics Database
Gene-to-gene relations here were derived automatically, often by joining two papers through a shared chemical. They need not mean that one gene acts on the other.

GSG1 is affected by 2-palmitoylglycerol [PMID 37199045]; CGP 52608 [PMID 28238834]; N,N-diethyl-m-toluamide [PMID 27091632]; Resveratrol [PMID 23557933]; aflatoxin B1 [PMID 27153756, 30157460]; benzo[a]pyrene [PMID 30157460]; benzo[a]pyrene diol epoxide I [PMID 20382639]; butanal [PMID 26079696]; cisplatin [PMID 27392435]; copper(II) sulfate [PMID 19549813]; fipronil [PMID 27091632]; silicon dioxide [PMID 25895662]; valproic acid [PMID 29154799].
GSG1 is in a complex with RORA.